MNXR170075: leukotriene-C4 synthase

Reaction: (13S,14S)-epoxy-(4Z,7Z,9E,11E,16Z,19Z)-docosahexaenoate (MNXM169535) + glutathione (MNXM490899) = (13R)-S-glutathionyl-(14S)-hydroxy-(4Z,7Z,9E,11E,16Z,19Z)-docosahexaenoate (MNXM745241)
Mass and charge balanced.
EC numbers: 4.4.1.20 (leukotriene-C4 synthase)

The same reaction in each source database:
- MetaCyc RXN-23003: MCTR1 <= (13S,14S)-epoxy-maresin + glutathione
- Rhea 53508: (13S,14S)-epoxy-(4Z,7Z,9E,11E,16Z,19Z)-docosahexaenoate + glutathione = (13R)-S-glutathionyl-(14S)-hydroxy-(4Z,7Z,9E,11E,16Z,19Z)-docosahexaenoate
